hsa-miR-369-5p
Homo sapiens, DIANA-TarBase

Experimentally supported targets (3):
- CADPS (calcium dependent secretion activator)
- RAB11B (RAB11B, member RAS oncogene family)
- SAMD9 (sterile alpha motif domain containing 9)
